Pathway figure: (a)Signal transduction of TNFRI
Paper: The intriguing biology of the tumour necrosis factor/tumour necrosis factor receptor superfamily: players, rules and the games. Thomas Hehlgans, et al. Immunology. 2005 May;115(1):1-20. PMC1782125, Figure 2
Candidate Homo sapiens genes, from OCR of the figure and alias matching: TNF, TRADD, TRAF2, FADD, LTA, LTBR, RELA

Caption: (a)Signal transduction of TNFRI. After binding of TNF, TNFRI first recruits TNFR associated death domain (TRADD) as a platform adaptor and assembles alternative signalling complexes. One complex involves receptor interacting protein (RIP) and TNFR associated factor 2 (TRAF2) which links ligand induced signalling to the activation of the transcription factors NF-κB and AP1. Another signalling complex is formed dependant on the internalization of activated TNF/TNFRI complexes (TNF receptosomes). During endocytosis FADD and caspase 8 are recruited to form the death inducing signalling complex (DISC) resulting in TNF-induced apoptosis. (b) Lymphotoxin beta receptor (LTβR) mediated NF-κB activation.Upon ligand induced activation of the LTβR two pathways are engaged. Activation of the IKK complex (IKKα, IKKβ, IKKγ/NEMO) and RelA controls the expression of inflammatory genes such as MIP-2, VCAM-1 and MIP-1β. The second pathway involves the activation of the NF-κB inducing kinase (NIK), which in turn activates IKKα for generating active p52 derived from its p100 precursor. Association of p52 with another partner (e.g. RelB) activates the transcription of genes implicated in lymphoid organogenesis and homeostasis such as SLC, BLC, ELC and BAFF.
